MNXR136726: reaction in the MetaNetX namespace

Reaction: N-debenzoyl-(3'-RS)-2'-deoxytaxol (MNXM3066) = 3'-N-debenzoyltaxol (MNXM3067)
Not balanced or not checked.

The same reaction in each source database:
- ModelSEED rxn11709: 3'-N-Debenzoyl-2'-deoxytaxol = 3'-N-Debenzoyltaxol
